MNXR203462: reaction in the MetaNetX namespace

Reaction: UDP + isomogroside IV + H(+) = UDP-alpha-D-glucose + mogroside III
Mass and charge balanced.
Compounds:
- UDP (MNXM1102128; chebi:58223), C9H11N2O12P2, charge -3, SMILES O=C1C=CN([C@@H]2O[C@H](COP(=O)([O-])OP(=O)([O-])[O-])[C@@H](O)[C@H]2O)C(=O)N1
- isomogroside IV (MNXM1411111; chebi:230512), C54H92O24, charge 0, SMILES C[C@H](CC[C@@H](O[C@@H]1O[C@H](CO)[C@@H](O)[C@H](O)[C@H]1O[C@@H]1O[C@H](CO)[C@@H](O)[C@H](O)[C@H]1O)C(C)(C)O)[C@H]1CC[C@@]2(C)[C@@H]3CC=C4[C@@H](CC[C@H](O[C@@H]5O[C@H](CO)[C@@H](O[C@@H]6O[C@H](CO)[C@@H](O)[C@H](O)[C@H]6O)[C@H](O)[C@H]5O)C4(C)C)[C@]3(C)[C@H](O)C[C@]12C
- H(+) (MNXM1; mnx:PROTON), H, charge 1, SMILES [H+]
- UDP-alpha-D-glucose (MNXM1364019; chebi:58885), C15H22N2O17P2, charge -2, SMILES O=C1C=CN([C@@H]2O[C@H](COP(=O)([O-])OP(=O)([O-])O[C@H]3O[C@H](CO)[C@@H](O)[C@H](O)[C@H]3O)[C@@H](O)[C@H]2O)C(=O)N1
- mogroside III (MNXM1411946; chebi:232044), C48H82O19, charge 0, SMILES C[C@H](CC[C@@H](O[C@@H]1O[C@H](CO)[C@@H](O)[C@H](O)[C@H]1O[C@@H]1O[C@H](CO)[C@@H](O)[C@H](O)[C@H]1O)C(C)(C)O)[C@H]1CC[C@@]2(C)[C@@H]3CC=C4[C@@H](CC[C@H](O[C@@H]5O[C@H](CO)[C@@H](O)[C@H](O)[C@H]5O)C4(C)C)[C@]3(C)[C@H](O)C[C@]12C

The same reaction in each source database:
- Rhea 81919: mogroside IIIE + UDP-alpha-D-glucose = isomogroside IV + UDP + H(+)
